Thyroxine-binding globulin (gene SERPINA7, UniProt P05543, HMDBP02886); also called Serpin A7, T4-binding globulin

Organism: Homo sapiens
Type: enzyme
Location: Secreted
General function: Involved in serine-type endopeptidase inhibitor activity
Specific function: Major thyroid hormone transport protein in serum
Domains: Serpin (PF00079)

Associated metabolites:
Liothyronine; Thyroxine

Gene Ontology:
Function: enzyme regulator activity; enzyme inhibitor activity; peptidase inhibitor activity; endopeptidase inhibitor activity; serine-type endopeptidase inhibitor activity

References:
PMID 15489334, PMID 15772651, PMID 16335952, PMID 19838169, PMID 3094014, PMID 8268226, PMID 8232304, PMID 414747, PMID 16938877, PMID 18407078, PMID 2155256, PMID 2501669, PMID 1294376, PMID 1906047, PMID 1901689, PMID 1515456, PMID 2495303, PMID 2115061